Regulon: higA1 regulon
Species: Mycobacterium tuberculosis H37Rv
Database: Abasy Atlas

Repressed targets (2):
- Rv1954c, hypothetical protein: weak evidence
- Rv2219A, membrane protein: weak evidence

Targets with no stated sign (27):
- plcC, phospholipase C: weak evidence
- Rv2636, O-phosphotransferase: weak evidence
- Rv1786, ferredoxin: weak evidence
- Rv0610c, hypothetical protein: weak evidence
- ppe66, PPE family protein PPE66: weak evidence
- relB, antitoxin RelB: weak evidence
- echA6, enoyl-CoA hydratase EchA6: weak evidence
- desA1, acyl-ACP desaturase DesA: weak evidence
- Rv2787, alanine-rich protein: weak evidence
- qcrC, ubiquinol-cytochrome C reductase cytochrome subunit C: weak evidence
- Rv1636, iron-regulated universal stress protein: weak evidence
- Rv2859c, glutamine amidotransferase: weak evidence
- vapC14, ribonuclease VapC14: weak evidence
- vapB14, antitoxin VapB14: weak evidence
- Rv0147, aldehyde dehydrogenase: weak evidence
- Rv1503c, pseudo: weak evidence
- glnA1, glutamine synthetase: weak evidence
- mymA, FAD-containing monooxygenase MymA: weak evidence
- higB3, hypothetical protein: weak evidence
- Rv0611c, hypothetical protein: weak evidence
- Rv1313c, insertion sequence element IS1557 transposase: weak evidence
- yrbE3A, integral membrane protein: weak evidence
- Rv3780, hypothetical protein: weak evidence
- Rv1842c, hypothetical protein: weak evidence
- hemA, glutamyl-tRNA reductase: weak evidence
- accD3, acetyl-CoAcarboxylase carboxyl transferase subunit beta: weak evidence
- Rv1954A: weak evidence
